arachidonyl-CoA:CDPacylglycerol O-arachidonyltransferase
KEGG reaction R01798

[Equation]
Arachidonyl-CoA + CDP-acylglycerol <=> CoA + CDP-diacylglycerol

[Compounds]
- CoA (C00010, C21H36N7O16P3S)
- CDP-diacylglycerol (C00269, C14H19N3O15P2R2)
- Arachidonyl-CoA (C02249, C41H66N7O17P3S)
- CDP-acylglycerol (C02255, C13H20N3O14P2R)

[Substrate-product pairs]
- CoA / Arachidonyl-CoA (RC00004)
- CDP-diacylglycerol / CDP-acylglycerol (RC00037)
